Haecon_GEMv05: Protein assembly
Organism: Haemonchus contortus
15 reactions and 7 genes.

1. MAR05152
   1269 ATP + 16 glycyl-tRNA(gly) + 1270 H2O + 34 L-alanyl-tRNA(ala) + 16 L-arginyl-tRNA(arg) + 19 L-asparaginyl-tRNA(asn) + 25 L-aspartyl-tRNA(asp) + 3 L-cysteinyl-tRNA(cys) + 17 L-glutaminyl-tRNA(gln) + 29 L-glutamyl-tRNA(glu) + 9 L-histidyl-tRNA(his) + 20 L-isoleucyl-tRNA(ile) + 59 L-leucyl-tRNA(leu) + 26 L-lysyl-tRNA(lys) + 14 L-methionyl-tRNA(met) + 25 L-phenylalanyl-tRNA(phe) + 16 L-prolyl-tRNA(pro) + 30 L-seryl-tRNA(ser) + 29 L-threonyl-tRNA(thr) + 3 L-tryptophanyl-tRNA(trp) + 9 L-tyrosyl-tRNA(tyr) + 24 L-valyl-tRNA(val) → 1269 ADP + antichymotrypsin + 1680 H+ + 1269 Pi + 34 tRNA(ala) + 16 tRNA(arg) + 19 tRNA(asn) + 25 tRNA(asp) + 3 tRNA(cys) + 17 tRNA(gln) + 29 tRNA(glu) + 16 tRNA(gly) + 9 tRNA(his) + 20 tRNA(ile) + 59 tRNA(leu) + 26 tRNA(lys) + 14 tRNA(met) + 25 tRNA(phe) + 16 tRNA(pro) + 30 tRNA(ser) + 29 tRNA(thr) + 3 tRNA(trp) + 9 tRNA(tyr) + 24 tRNA(val)  (cytosol)
   Genes: V3C99_009305 or V3C99_009309 or V3C99_009310 or V3C99_009312 or V3C99_014322

2. MAR05153
   1254 ATP + 24 glycyl-tRNA(gly) + 1255 H2O + 26 L-alanyl-tRNA(ala) + 7 L-arginyl-tRNA(arg) + 19 L-asparaginyl-tRNA(asn) + 24 L-aspartyl-tRNA(asp) + 3 L-cysteinyl-tRNA(cys) + 18 L-glutaminyl-tRNA(gln) + 32 L-glutamyl-tRNA(glu) + 13 L-histidyl-tRNA(his) + 20 L-isoleucyl-tRNA(ile) + 51 L-leucyl-tRNA(leu) + 34 L-lysyl-tRNA(lys) + 10 L-methionyl-tRNA(met) + 27 L-phenylalanyl-tRNA(phe) + 19 L-prolyl-tRNA(pro) + 25 L-seryl-tRNA(ser) + 30 L-threonyl-tRNA(thr) + 3 L-tryptophanyl-tRNA(trp) + 6 L-tyrosyl-tRNA(tyr) + 27 L-valyl-tRNA(val) → 1254 ADP + antitrypsin + 1657 H+ + 1254 Pi + 26 tRNA(ala) + 7 tRNA(arg) + 19 tRNA(asn) + 24 tRNA(asp) + 3 tRNA(cys) + 18 tRNA(gln) + 32 tRNA(glu) + 24 tRNA(gly) + 13 tRNA(his) + 20 tRNA(ile) + 51 tRNA(leu) + 34 tRNA(lys) + 10 tRNA(met) + 27 tRNA(phe) + 19 tRNA(pro) + 25 tRNA(ser) + 30 tRNA(thr) + 3 tRNA(trp) + 6 tRNA(tyr) + 27 tRNA(val)  (cytosol)
   Genes: V3C99_009305 or V3C99_009309 or V3C99_009310 or V3C99_009312 or V3C99_014322

3. MAR05155
   372 ATP + 6 glycyl-tRNA(gly) + 373 H2O + 11 L-alanyl-tRNA(ala) + 9 L-arginyl-tRNA(arg) + L-asparaginyl-tRNA(asn) + 8 L-aspartyl-tRNA(asp) + 2 L-cysteinyl-tRNA(cys) + 7 L-glutaminyl-tRNA(gln) + 5 L-glutamyl-tRNA(glu) + L-histidyl-tRNA(his) + 4 L-isoleucyl-tRNA(ile) + 20 L-leucyl-tRNA(leu) + 4 L-lysyl-tRNA(lys) + 5 L-methionyl-tRNA(met) + 3 L-phenylalanyl-tRNA(phe) + 9 L-prolyl-tRNA(pro) + 8 L-seryl-tRNA(ser) + 6 L-threonyl-tRNA(thr) + 4 L-tyrosyl-tRNA(tyr) + 11 L-valyl-tRNA(val) → 372 ADP + apo-[ACP] + 496 H+ + 372 Pi + 11 tRNA(ala) + 9 tRNA(arg) + tRNA(asn) + 8 tRNA(asp) + 2 tRNA(cys) + 7 tRNA(gln) + 5 tRNA(glu) + 6 tRNA(gly) + tRNA(his) + 4 tRNA(ile) + 20 tRNA(leu) + 4 tRNA(lys) + 5 tRNA(met) + 3 tRNA(phe) + 9 tRNA(pro) + 8 tRNA(ser) + 6 tRNA(thr) + 4 tRNA(tyr) + 11 tRNA(val)  (cytosol)

4. MAR05156
   261 ATP + 3 glycyl-tRNA(gly) + 262 H2O + 3 L-alanyl-tRNA(ala) + L-arginyl-tRNA(arg) + L-asparaginyl-tRNA(asn) + 13 L-aspartyl-tRNA(asp) + L-cysteinyl-tRNA(cys) + 3 L-glutaminyl-tRNA(gln) + 9 L-glutamyl-tRNA(glu) + L-histidyl-tRNA(his) + 8 L-isoleucyl-tRNA(ile) + 10 L-leucyl-tRNA(leu) + 7 L-lysyl-tRNA(lys) + 5 L-methionyl-tRNA(met) + 3 L-phenylalanyl-tRNA(phe) + 5 L-prolyl-tRNA(pro) + 3 L-seryl-tRNA(ser) + L-threonyl-tRNA(thr) + 4 L-tyrosyl-tRNA(tyr) + 6 L-valyl-tRNA(val) → 261 ADP + 334 H+ + mitoApo-[ACP] + 261 Pi + 3 tRNA(ala) + tRNA(arg) + tRNA(asn) + 13 tRNA(asp) + tRNA(cys) + 3 tRNA(gln) + 9 tRNA(glu) + 3 tRNA(gly) + tRNA(his) + 8 tRNA(ile) + 10 tRNA(leu) + 7 tRNA(lys) + 5 tRNA(met) + 3 tRNA(phe) + 5 tRNA(pro) + 3 tRNA(ser) + tRNA(thr) + 4 tRNA(tyr) + 6 tRNA(val)  (cytosol)

5. MAR05161
   1218 ATP + 31 glycyl-tRNA(gly) + 1219 H2O + 30 L-alanyl-tRNA(ala) + 9 L-arginyl-tRNA(arg) + 21 L-asparaginyl-tRNA(asn) + 25 L-aspartyl-tRNA(asp) + 12 L-cysteinyl-tRNA(cys) + 17 L-glutaminyl-tRNA(gln) + 25 L-glutamyl-tRNA(glu) + 13 L-histidyl-tRNA(his) + 18 L-isoleucyl-tRNA(ile) + 31 L-leucyl-tRNA(leu) + 35 L-lysyl-tRNA(lys) + 5 L-methionyl-tRNA(met) + 8 L-phenylalanyl-tRNA(phe) + 21 L-prolyl-tRNA(pro) + 18 L-seryl-tRNA(ser) + 22 L-threonyl-tRNA(thr) + 8 L-tryptophanyl-tRNA(trp) + 21 L-tyrosyl-tRNA(tyr) + 36 L-valyl-tRNA(val) → 1218 ADP + 1618 H+ + haptoglobin + 1218 Pi + 30 tRNA(ala) + 9 tRNA(arg) + 21 tRNA(asn) + 25 tRNA(asp) + 12 tRNA(cys) + 17 tRNA(gln) + 25 tRNA(glu) + 31 tRNA(gly) + 13 tRNA(his) + 18 tRNA(ile) + 31 tRNA(leu) + 35 tRNA(lys) + 5 tRNA(met) + 8 tRNA(phe) + 21 tRNA(pro) + 18 tRNA(ser) + 22 tRNA(thr) + 8 tRNA(trp) + 21 tRNA(tyr) + 36 tRNA(val)  (cytosol)

6. MAR05164
   2094 ATP + 52 glycyl-tRNA(gly) + 2095 H2O + 61 L-alanyl-tRNA(ala) + 27 L-arginyl-tRNA(arg) + 34 L-asparaginyl-tRNA(asn) + 45 L-aspartyl-tRNA(asp) + 40 L-cysteinyl-tRNA(cys) + 17 L-glutaminyl-tRNA(gln) + 42 L-glutamyl-tRNA(glu) + 19 L-histidyl-tRNA(his) + 15 L-isoleucyl-tRNA(ile) + 65 L-leucyl-tRNA(leu) + 58 L-lysyl-tRNA(lys) + 10 L-methionyl-tRNA(met) + 28 L-phenylalanyl-tRNA(phe) + 32 L-prolyl-tRNA(pro) + 41 L-seryl-tRNA(ser) + 30 L-threonyl-tRNA(thr) + 8 L-tryptophanyl-tRNA(trp) + 26 L-tyrosyl-tRNA(tyr) + 48 L-valyl-tRNA(val) → [apotransferin] + 2094 ADP + 2790 H+ + 2094 Pi + 61 tRNA(ala) + 27 tRNA(arg) + 34 tRNA(asn) + 45 tRNA(asp) + 40 tRNA(cys) + 17 tRNA(gln) + 42 tRNA(glu) + 52 tRNA(gly) + 19 tRNA(his) + 15 tRNA(ile) + 65 tRNA(leu) + 58 tRNA(lys) + 10 tRNA(met) + 28 tRNA(phe) + 32 tRNA(pro) + 41 tRNA(ser) + 30 tRNA(thr) + 8 tRNA(trp) + 26 tRNA(tyr) + 48 tRNA(val)  (cytosol)
   Genes: V3C99_012705

7. MAR05166, EC 3.4.24.19
   801 ATP + 11 glycyl-tRNA(gly) + 802 H2O + 23 L-alanyl-tRNA(ala) + 17 L-arginyl-tRNA(arg) + 5 L-asparaginyl-tRNA(asn) + 16 L-aspartyl-tRNA(asp) + 19 L-glutaminyl-tRNA(gln) + 30 L-glutamyl-tRNA(glu) + 6 L-histidyl-tRNA(his) + 41 L-leucyl-tRNA(leu) + 22 L-lysyl-tRNA(lys) + 4 L-methionyl-tRNA(met) + 8 L-phenylalanyl-tRNA(phe) + 10 L-prolyl-tRNA(pro) + 16 L-seryl-tRNA(ser) + 12 L-threonyl-tRNA(thr) + 5 L-tryptophanyl-tRNA(trp) + 7 L-tyrosyl-tRNA(tyr) + 15 L-valyl-tRNA(val) → 801 ADP + apoA1 + 1061 H+ + 801 Pi + 23 tRNA(ala) + 17 tRNA(arg) + 5 tRNA(asn) + 16 tRNA(asp) + 19 tRNA(gln) + 30 tRNA(glu) + 11 tRNA(gly) + 6 tRNA(his) + 41 tRNA(leu) + 22 tRNA(lys) + 4 tRNA(met) + 8 tRNA(phe) + 10 tRNA(pro) + 16 tRNA(ser) + 12 tRNA(thr) + 5 tRNA(trp) + 7 tRNA(tyr) + 15 tRNA(val)  (cytosol)
   Genes: V3C99_009500

8. MAR05167
   315 ATP + 5 glycyl-tRNA(gly) + 316 H2O + 8 L-alanyl-tRNA(ala) + 3 L-asparaginyl-tRNA(asn) + 7 L-aspartyl-tRNA(asp) + 5 L-cysteinyl-tRNA(cys) + 5 L-glutaminyl-tRNA(gln) + 10 L-glutamyl-tRNA(glu) + L-histidyl-tRNA(his) + 4 L-isoleucyl-tRNA(ile) + 6 L-leucyl-tRNA(leu) + 12 L-lysyl-tRNA(lys) + 3 L-methionyl-tRNA(met) + 9 L-phenylalanyl-tRNA(phe) + 3 L-prolyl-tRNA(pro) + 7 L-seryl-tRNA(ser) + 4 L-threonyl-tRNA(thr) + L-tryptophanyl-tRNA(trp) + L-tyrosyl-tRNA(tyr) + 11 L-valyl-tRNA(val) → 315 ADP + 415 H+ + 315 Pi + thioredoxin + 8 tRNA(ala) + 3 tRNA(asn) + 7 tRNA(asp) + 5 tRNA(cys) + 5 tRNA(gln) + 10 tRNA(glu) + 5 tRNA(gly) + tRNA(his) + 4 tRNA(ile) + 6 tRNA(leu) + 12 tRNA(lys) + 3 tRNA(met) + 9 tRNA(phe) + 3 tRNA(pro) + 7 tRNA(ser) + 4 tRNA(thr) + tRNA(trp) + tRNA(tyr) + 11 tRNA(val)  (cytosol)
   Evidence: PMID 14702039, 15164053, 16097034, 1874447, 1998498, 2176490, 2785919, 3170595

9. MAR05168
   498 ATP + 10 glycyl-tRNA(gly) + 499 H2O + 11 L-alanyl-tRNA(ala) + 9 L-arginyl-tRNA(arg) + 4 L-asparaginyl-tRNA(asn) + 12 L-aspartyl-tRNA(asp) + 3 L-cysteinyl-tRNA(cys) + 10 L-glutaminyl-tRNA(gln) + 6 L-glutamyl-tRNA(glu) + 3 L-histidyl-tRNA(his) + 9 L-isoleucyl-tRNA(ile) + 15 L-leucyl-tRNA(leu) + 11 L-lysyl-tRNA(lys) + 4 L-methionyl-tRNA(met) + 6 L-phenylalanyl-tRNA(phe) + 12 L-prolyl-tRNA(pro) + 8 L-seryl-tRNA(ser) + 12 L-threonyl-tRNA(thr) + 2 L-tryptophanyl-tRNA(trp) + 2 L-tyrosyl-tRNA(tyr) + 17 L-valyl-tRNA(val) → 498 ADP + 666 H+ + mitothioredoxin + 498 Pi + 11 tRNA(ala) + 9 tRNA(arg) + 4 tRNA(asn) + 12 tRNA(asp) + 3 tRNA(cys) + 10 tRNA(gln) + 6 tRNA(glu) + 10 tRNA(gly) + 3 tRNA(his) + 9 tRNA(ile) + 15 tRNA(leu) + 11 tRNA(lys) + 4 tRNA(met) + 6 tRNA(phe) + 12 tRNA(pro) + 8 tRNA(ser) + 12 tRNA(thr) + 2 tRNA(trp) + 2 tRNA(tyr) + 17 tRNA(val)  (cytosol)
   Evidence: PMID 10591208, 12032145, 12080052, 15461802, 15489334, 16195549

10. MAR05169
   855 ATP + 21 glycyl-tRNA(gly) + 856 H2O + 21 L-alanyl-tRNA(ala) + 20 L-arginyl-tRNA(arg) + 11 L-asparaginyl-tRNA(asn) + 10 L-aspartyl-tRNA(asp) + 5 L-cysteinyl-tRNA(cys) + 17 L-glutaminyl-tRNA(gln) + 22 L-glutamyl-tRNA(glu) + 6 L-histidyl-tRNA(his) + 10 L-isoleucyl-tRNA(ile) + 31 L-leucyl-tRNA(leu) + 19 L-lysyl-tRNA(lys) + 12 L-methionyl-tRNA(met) + 6 L-phenylalanyl-tRNA(phe) + 12 L-prolyl-tRNA(pro) + 20 L-seryl-tRNA(ser) + 12 L-threonyl-tRNA(thr) + 5 L-tryptophanyl-tRNA(trp) + 4 L-tyrosyl-tRNA(tyr) + 21 L-valyl-tRNA(val) → 855 ADP + 1147 H+ + 855 Pi + STAR + 21 tRNA(ala) + 20 tRNA(arg) + 11 tRNA(asn) + 10 tRNA(asp) + 5 tRNA(cys) + 17 tRNA(gln) + 22 tRNA(glu) + 21 tRNA(gly) + 6 tRNA(his) + 10 tRNA(ile) + 31 tRNA(leu) + 19 tRNA(lys) + 12 tRNA(met) + 6 tRNA(phe) + 12 tRNA(pro) + 20 tRNA(ser) + 12 tRNA(thr) + 5 tRNA(trp) + 4 tRNA(tyr) + 21 tRNA(val)  (cytosol)

11. MAR05170
   579 ATP + 13 glycyl-tRNA(gly) + 580 H2O + 10 L-alanyl-tRNA(ala) + 4 L-arginyl-tRNA(arg) + 3 L-asparaginyl-tRNA(asn) + 9 L-aspartyl-tRNA(asp) + 8 L-cysteinyl-tRNA(cys) + 4 L-glutaminyl-tRNA(gln) + 11 L-glutamyl-tRNA(glu) + 3 L-histidyl-tRNA(his) + 12 L-isoleucyl-tRNA(ile) + 28 L-leucyl-tRNA(leu) + 11 L-lysyl-tRNA(lys) + 4 L-methionyl-tRNA(met) + 5 L-phenylalanyl-tRNA(phe) + 19 L-prolyl-tRNA(pro) + 20 L-seryl-tRNA(ser) + 10 L-threonyl-tRNA(thr) + 3 L-tryptophanyl-tRNA(trp) + 4 L-tyrosyl-tRNA(tyr) + 12 L-valyl-tRNA(val) → 579 ADP + GM2A + 767 H+ + 579 Pi + 10 tRNA(ala) + 4 tRNA(arg) + 3 tRNA(asn) + 9 tRNA(asp) + 8 tRNA(cys) + 4 tRNA(gln) + 11 tRNA(glu) + 13 tRNA(gly) + 3 tRNA(his) + 12 tRNA(ile) + 28 tRNA(leu) + 11 tRNA(lys) + 4 tRNA(met) + 5 tRNA(phe) + 19 tRNA(pro) + 20 tRNA(ser) + 10 tRNA(thr) + 3 tRNA(trp) + 4 tRNA(tyr) + 12 tRNA(val)  (cytosol)

12. MAR05171
   975 ATP + 28 glycyl-tRNA(gly) + 976 H2O + 38 L-alanyl-tRNA(ala) + 23 L-arginyl-tRNA(arg) + 5 L-asparaginyl-tRNA(asn) + 14 L-aspartyl-tRNA(asp) + 6 L-cysteinyl-tRNA(cys) + 7 L-glutaminyl-tRNA(gln) + 15 L-glutamyl-tRNA(glu) + 10 L-histidyl-tRNA(his) + 6 L-isoleucyl-tRNA(ile) + 37 L-leucyl-tRNA(leu) + 14 L-lysyl-tRNA(lys) + 14 L-methionyl-tRNA(met) + 10 L-phenylalanyl-tRNA(phe) + 26 L-prolyl-tRNA(pro) + 25 L-seryl-tRNA(ser) + 10 L-threonyl-tRNA(thr) + 3 L-tryptophanyl-tRNA(trp) + 14 L-tyrosyl-tRNA(tyr) + 20 L-valyl-tRNA(val) → 975 ADP + apocytochrome-C + 1308 H+ + 975 Pi + 38 tRNA(ala) + 23 tRNA(arg) + 5 tRNA(asn) + 14 tRNA(asp) + 6 tRNA(cys) + 7 tRNA(gln) + 15 tRNA(glu) + 28 tRNA(gly) + 10 tRNA(his) + 6 tRNA(ile) + 37 tRNA(leu) + 14 tRNA(lys) + 14 tRNA(met) + 10 tRNA(phe) + 26 tRNA(pro) + 25 tRNA(ser) + 10 tRNA(thr) + 3 tRNA(trp) + 14 tRNA(tyr) + 20 tRNA(val)  (cytosol)

13. MAR05172
   1050 ATP + 18 glycyl-tRNA(gly) + 1051 H2O + 22 L-alanyl-tRNA(ala) + 12 L-arginyl-tRNA(arg) + 12 L-asparaginyl-tRNA(asn) + 26 L-aspartyl-tRNA(asp) + 6 L-cysteinyl-tRNA(cys) + 14 L-glutaminyl-tRNA(gln) + 15 L-glutamyl-tRNA(glu) + 9 L-histidyl-tRNA(his) + 12 L-isoleucyl-tRNA(ile) + 39 L-leucyl-tRNA(leu) + 18 L-lysyl-tRNA(lys) + 8 L-methionyl-tRNA(met) + 20 L-phenylalanyl-tRNA(phe) + 15 L-prolyl-tRNA(pro) + 31 L-seryl-tRNA(ser) + 25 L-threonyl-tRNA(thr) + 7 L-tryptophanyl-tRNA(trp) + 13 L-tyrosyl-tRNA(tyr) + 28 L-valyl-tRNA(val) → 1050 ADP + glycogenin + 1389 H+ + 1050 Pi + 22 tRNA(ala) + 12 tRNA(arg) + 12 tRNA(asn) + 26 tRNA(asp) + 6 tRNA(cys) + 14 tRNA(gln) + 15 tRNA(glu) + 18 tRNA(gly) + 9 tRNA(his) + 12 tRNA(ile) + 39 tRNA(leu) + 18 tRNA(lys) + 8 tRNA(met) + 20 tRNA(phe) + 15 tRNA(pro) + 31 tRNA(ser) + 25 tRNA(thr) + 7 tRNA(trp) + 13 tRNA(tyr) + 28 tRNA(val)  (cytosol)
   Evidence: PMID 10395894, 10721716, 15489334, 8602861, 8661012

14. MAR05174
   1425 ATP + 32 glycyl-tRNA(gly) + 1426 H2O + 34 L-alanyl-tRNA(ala) + 22 L-arginyl-tRNA(arg) + 20 L-asparaginyl-tRNA(asn) + 22 L-aspartyl-tRNA(asp) + 10 L-cysteinyl-tRNA(cys) + 13 L-glutaminyl-tRNA(gln) + 31 L-glutamyl-tRNA(glu) + 16 L-histidyl-tRNA(his) + 25 L-isoleucyl-tRNA(ile) + 38 L-leucyl-tRNA(leu) + 35 L-lysyl-tRNA(lys) + 7 L-methionyl-tRNA(met) + 21 L-phenylalanyl-tRNA(phe) + 20 L-prolyl-tRNA(pro) + 43 L-seryl-tRNA(ser) + 25 L-threonyl-tRNA(thr) + 9 L-tryptophanyl-tRNA(trp) + 17 L-tyrosyl-tRNA(tyr) + 35 L-valyl-tRNA(val) → 1425 ADP + 1904 H+ + LPL + 1425 Pi + 34 tRNA(ala) + 22 tRNA(arg) + 20 tRNA(asn) + 22 tRNA(asp) + 10 tRNA(cys) + 13 tRNA(gln) + 31 tRNA(glu) + 32 tRNA(gly) + 16 tRNA(his) + 25 tRNA(ile) + 38 tRNA(leu) + 35 tRNA(lys) + 7 tRNA(met) + 21 tRNA(phe) + 20 tRNA(pro) + 43 tRNA(ser) + 25 tRNA(thr) + 9 tRNA(trp) + 17 tRNA(tyr) + 35 tRNA(val)  (cytosol)

15. PROTEIN_BS
   0.6 alanine + 0.377 arginine + 0.2881 asparagine + 0.359 aspartate + 0.145 cysteine + 0.386 glutamate + 0.322 glutamine + 0.538 glycine + 0.143 histidine + 0.324 isoleucine + 0.564 leucine + 0.57 lysine + 0.138 methionine + 0.219 phenylalanine + 0.313 proline + 0.43 serine + 0.386 threonine + 0.044 tryptophan + 0.182 tyrosine + 0.416 valine → [protein]  (cytosol)